A compound

[Properties]
* Formula: C23H28N2O6
* Exact mass: 428.1947
* Mol weight: 428.48

Name of this compound: Carapanaubine
KEGG compound C09106

[Cross-references]
* CAS: 1255-02-3
* PubChem: 11298
* KNApSAcK: C00001703
* NIKKAJI: J39.966C
